A KEGG ortholog group

Pathways
* MAPK signaling pathway - fly (map04013)
* Apoptosis - fly (map04214)
* Apoptosis - multiple species (map04215)

The ortholog described above: cell death protein hid
KEGG ortholog K20016
Symbol: HID

Genes in model organisms
* Drosophila melanogaster (fruit fly): hid

References
* Grether ME et al. The head involution defective gene of Drosophila melanogaster functions in programmed cell death. Genes Dev 9:1694-708 (1995) PMID:7622034
* Goyal L et al. Induction of apoptosis by Drosophila reaper, hid and grim through inhibition of IAP function. EMBO J 19:589-97 (2000) doi:10.1093/emboj/19.4.589
